Equation: D-sorbitol + A = keto-L-sorbose + AH2
Left side:
- D-sorbitol [D-glucitol]: CHEBI:17924; formula C6H14O6, charge 0; SMILES OC[C@@H](O)[C@@H](O)[C@H](O)[C@@H](O)CO
- A [hydrogen acceptor]: CHEBI:13193; formula R, charge 0; SMILES *
Right side:
- keto-L-sorbose: CHEBI:13172; formula C6H12O6, charge 0; SMILES O=C(CO)[C@@H](O)[C@H](O)[C@@H](O)CO
- AH2 [hydrogen donor]: CHEBI:17499; formula H2R, charge 0; SMILES [H]*[H]
Reaction SMILES (left to right): OC[C@@H](O)[C@@H](O)[C@H](O)[C@@H](O)CO.*>>O=C(CO)[C@@H](O)[C@H](O)[C@@H](O)CO.[H]*[H]
Status: approved, chemically balanced.
General form of 1 reaction(s):
- D-sorbitol + NADP(+) = keto-L-sorbose + NADPH + H(+) (RHEA:14609)

Enzyme classification: EC 1.1.99.21, D-sorbitol dehydrogenase (acceptor)
Gene Ontology function: GO:0047833 D-sorbitol dehydrogenase (acceptor) activity
Cross-references: MetaCyc D-SORBITOL-DEHYDROGENASE-RXN; KEGG R01697
Comment: Published in: Shinagawa, E. and Ameyama, M. Purification and characterization of D-sorbitol dehydrogenase from membrane of Gluconobacter suboxydans var-alpha. Agric. Biol. Chem. 46 (1982) 135–141.
Rhea entry RHEA:21320.
